Compound: 4'-O-Methylxanthohumol
KEGG compound C21492

Properties:
Formula: C22H24O5
Exact mass: 368.1624
Mol weight: 368.42

Classification:
Lipids > PK  Polyketides > PK12 Flavonoids > PK1212 Chalcones and dihydrochalcones

Cross-references:
PubChem: 333497475
